TRIAP1: pathway-derived functional interactions
Reactome functional interaction network. Organism: Homo sapiens.

- TRIAP1 is acted on by [expression control] ATF3, NR3C1, SRF.
- TRIAP1 is functionally linked, without direction, to [same complex, shared input] PRELID1, YME1L1.